Reactions of EC class 1.97.1 outside named pathways (BKMS-react)

1. S-Adenosyl-L-methionine + Dihydroflavodoxin + Protein glycine <=> 5'-Deoxyadenosine + L-Methionine + Flavodoxin semiquinone + Protein glycin-2-yl radical
   enzyme: [formate-C-acetyltransferase]-activating enzyme (EC 1.97.1.4)
   note: natural substrates
   ids: KEGG R04710
2. 1,1-Dichloro-2,2-bis(4-chlorophenyl)ethylene <=> 1-Chloro-2,2-bis(4'-chlorophenyl)ethylene + Cl-
   enzyme:  (EC 1.97.1)
   note: DDE dehalogenase; natural substrates
   ids: KEGG R05497
3. S-adenosyl-L-methionine + inactive ribonucleoside triphosphate reductase + reduced flavodoxin = active ribonucleoside triphosphate reductase + 5'-deoxyadenosine + L-methionine + flavodoxin semiquinone + H+
   enzyme:  (EC 1.97.1)
   note: natural substrates, generic, nucleotide, protein
   ids: MetaCyc RNTRACTIV-RXN
4. tellurite + reduced two electron carrier = Te0 + oxidized electron carrier
   enzyme:  (EC 1.97.1)
   note: natural substrates, generic
   ids: MetaCyc RXN-15119
5. S-adenosyl-L-methionine + [formate C acetyltransferase]-glycine + reduced flavodoxin = [formate C acetyltransferase]-glycin -2-yl radical + 5'-deoxyadenosine + L-methionine + flavodoxin semiquinone + H+
   enzyme: [formate-C-acetyltransferase]-activating enzyme (EC 1.97.1.4)
   note: natural substrates, generic, protein
   ids: MetaCyc TDCEACT-RXN
6. selenate + electron donor = selenite + H2O + oxidized electron donor
   enzyme: selenate reductase (EC 1.97.1.9)
   note: natural substrates, generic
   ids: BRENDA BS359483
7. chlorate + reduced electron acceptor = chlorite + H2O + oxidized electron acceptor
   enzyme: chlorate reductase (EC 1.97.1.1)
   note: natural substrates, generic
   ids: BRENDA BS287628
8. reduced cytochrome c6 + oxidized flavodoxin + hv = oxidized cytochrome c6 + reduced flavodoxin
   enzyme: photosystem I (EC 1.97.1.12)
   note: natural substrates, generic, protein
   ids: BRENDA BS442531
9. perchlorate + reduced electron acceptor = chlorate + H2O + oxidized electron acceptor
   enzyme: chlorate reductase (EC 1.97.1.1)
   note: natural substrates, generic
   ids: BRENDA BS287629
10. reduced cytochrome c6 + oxidized ferredoxin + hv = oxidized cytochrome c6 + reduced ferredoxin
   enzyme: photosystem I (EC 1.97.1.12)
   note: natural substrates, generic, protein
   ids: BRENDA BS442530
11. reduced cytochrome b6 + oxidized ferredoxin + hv = oxidized cytochrome b6 + reduced ferredoxin
   enzyme: photosystem I (EC 1.97.1.12)
   note: natural substrates, generic
   ids: BRENDA BS442529
12. reduced plastocyanin + oxidized flavodoxin + hv = oxidized plastocyanin + reduced flavodoxin
   enzyme: photosystem I (EC 1.97.1.12)
   note: natural substrates, generic
   ids: BRENDA BS442538
13. selenate + H2 = selenite + H2O
   enzyme: selenate reductase (EC 1.97.1.9)
   note: natural substrates
   ids: BRENDA BS375300
14. selenate + NADH + H+ = selenite + H2O + NAD+
   enzyme: selenate reductase (EC 1.97.1.9)
   note: natural substrates
   ids: BRENDA BS442559
15. selenite + NADH + H+ = selenium + H2O + NAD+
   enzyme: selenate reductase (EC 1.97.1.9)
   note: natural substrates
   ids: BRENDA BS442560
16. iodate + reduced acceptor = iodite + acceptor + H2O
   enzyme: iodate reductase (EC 1.97.1.B1)
   note: natural substrates, generic
   ids: BRENDA BR53497
17. reduced acceptor + perchlorate = acceptor + H2O + chlorate
   enzyme: chlorate reductase (EC 1.97.1.1)
   note: natural substrates, generic
   ids: BRENDA BS442527
18. reduced acceptor + perchlorate = acceptor + H2O + perchlorite
   enzyme: chlorate reductase (EC 1.97.1.1)
   note: natural substrates, generic
   ids: BRENDA BS461678
19. S-adenosyl-L-methionine + dihydroflavodoxin + [formate C-acetyltransferase]-glycine = 5'-deoxyadenosine + L-methionine + flavodoxin semiquinone + [formate C-acetyltransferase]-glycin-2-yl radical + H+
   enzyme: [formate-C-acetyltransferase]-activating enzyme (EC 1.97.1.4)
   note: natural substrates, generic, protein
   ids: BRENDA BR1412